SynGO synapse annotation of Tspan7
GO-CAM causal activity model. Organism: Rattus norvegicus.
Rationale: Figure 6d. "PICK1 and TSPAN7 interaction in neurons. Immunofluorescence labeling of hippocampal neurons (top) shows that endogenous TSPAN7 and PICK1 colocalize to some extent in dendrites and spines. Coimmunoprecipitation experiments on brain extracts using monoclonal PICK1 antibody (bottom) show that TSPAN7 and PICK1 are associated.". Experimental description: Rat embryos (gestation age 18d) were used to culture hippocampal neurons for the experiments and were derived from Charles River, Italy. from supplemental experimental procedures; "Primary antibodies against TSPAN7 (gift from Prof. F. Lanza, INSERM Strasbourg France), HA (Roche Applied Science), Bassoon (Stressgene), GluA2 (Chemicon) and PICK1 (NeuroMab) were raised in mouse" "Primary antibodies against TSPAN7, GluA2/3 (Chemicon), GluA1 (Chemicon), synapsin (Synaptic system) and PSD-95 (NeuroMab) were raised in rabbit."
Gene products: Tspan7

Annotated activities:
1. activity of Tspan7 [cell-based assay, confocal microscopy, direct assay, immunodetection assay: PMID 22445342]
   occurs in: postsynapse (part of hippocampal formation) [PMID 22445342]